CP 105696
organism not stated, Comparative Toxicogenomics Database, MeSH C089698

Interactions in context:
- CP 105696 binds to and results in decreased activity of LTB4R protein (PMID 19880577)
- CP 105696 binds to and results in decreased activity of LTB4R1 protein (PMID 19880577)
